Glycine biosynthesis in Haemophilus influenzae (strain 86-028NP)

Class: Amino-acid biosynthesis

Sub-pathway: glycine from L-serine
Step 1 of 1: Serine hydroxymethyltransferase, gene glyA (NTHI1054), UniProt Q4QM19, EC 2.1.2.1
  (6R)-5,10-methylene-5,6,7,8-tetrahydrofolate + glycine + H2O = (6S)-5,6,7,8-tetrahydrofolate + L-serine [RHEA:15481]
  Cofactors: pyridoxal 5'-phosphate
  Location: Cytoplasm
  Evidence for the pathway: by sequence model
